An enzyme

Reaction
  Cleavage of His10!Leu, Ala14!Leu, Tyr16!Leu and Gly23!Phe bonds in the B chain of insulin
  His!Pro, Pro!Phe, and Trp!Ser of angiotensin I
  and Gly!Phe of Met enkephalin

Name of this enzyme: ruberlysin
EC 3.4.24.48
Class: Hydrolases > Acting on peptide bonds (peptidases) > Metalloendopeptidases
Also called: Crotalus ruber metalloendopeptidase II; hemorrhagic toxin II

Comment
  A 25 kDa hemorrhagic endopeptidase from the venom of the red rattlesnake (Crotalus ruber ruber) that cleaves fibrinogen. In peptidase family M12 (astacin family)

History
  EC 3.4.24.48 created 1992

References
  Mori N et al. Biochemical characterization of hemorrhagic toxins with fibrinogenase activity isolated from Crotalus ruber ruber venom. Arch Biochem Biophys 253:108-21 (1987) PMID:2949699
  Takeya H et al. Primary structure of a hemorrhagic metalloproteinase, HT-2, isolated from the venom of Crotalus ruber ruber. J Biochem (Tokyo) 108:711-9 (1990) PMID:2081731
